Reaction: NAD+ + 3alpha-Hydroxy-5beta-androstan-17-one <-> NADH + H+ + 5beta-Androstane-3,17-dione (SABIO-RK)

Homo sapiens: 3beta(or 20alpha)-hydroxysteroid dehydrogenase (EC 1.1.1.210), AKR1D1 (P51857). Source: Conversion of human steroid 5β-reductase (AKR1D1) into 3β-hydroxysteroid dehydrogenase by single point mutation E120H: example of perfect enzyme engineering (PMID 22437839).
  NAD+ + 3alpha-Hydroxy-5beta-androstan-17-one => NADH + H+ + 5beta-Androstane-3,17-dione
  values for mutant E120H, pH 7.0, 37.0 °C: Km(3alpha-Hydroxy-5beta-androstan-17-one) 3.64e-05 M, kcat(3alpha-Hydroxy-5beta-androstan-17-one) 0.125 s^-1, kcat/Km(3alpha-Hydroxy-5beta-androstan-17-one) 3400 M^-1 s^-1
Homo sapiens: 3alpha-hydroxysteroid 3-dehydrogenase (EC 1.1.1.357), AKR1C2 (P52895). Source: Conversion of human steroid 5β-reductase (AKR1D1) into 3β-hydroxysteroid dehydrogenase by single point mutation E120H: example of perfect enzyme engineering (PMID 22437839).
  NAD+ + 3alpha-Hydroxy-5beta-androstan-17-one => NADH + 5beta-Androstane-3,17-dione + H+; rate law Michaelis-Menten; pH 7, 37 °C; concentration(3alpha-Hydroxy-5beta-androstan-17-one) 2e-07 to 6e-05 M, concentration(NAD+) 0.0023 M, Km(3alpha-Hydroxy-5beta-androstan-17-one) 2.9e-05 ± 4.2e-06 M, kcat/Km(3alpha-Hydroxy-5beta-androstan-17-one) 490 M^-1 s^-1, kcat 0.014 ± 0.001 s^-1
Mesocricetus auratus: carbonyl reductase (NADPH) (EC 1.1.1.184).
  NAD+ + 3alpha-Hydroxy-5beta-androstan-17-one => 5beta-Androstane-3,17-dione + NADH + H+; rate law Michaelis-Menten; recombinant; pH 7, 25 °C; Vmax/Km(3alpha-Hydroxy-5beta-androstan-17-one) 1.1 katal M^-1 g^-1, Vmax 3.167e-05 katal g^-1, concentration(NAD+) 0.001 M, Km(3alpha-Hydroxy-5beta-androstan-17-one) 2.9e-05 M
Mesocricetus auratus: carbonyl reductase (NADPH) (EC 1.1.1.184), Q9Z245. Source: Enzymatic characteristics and subcellular distribution of a short-chain dehydrogenase/reductase family protein, P26h, in hamster testis and epididymis (PMID 11141073).
  5beta-Androstane-3,17-dione + H+ + NADH => NAD+ + 3alpha-Hydroxy-5beta-androstan-17-one; tissue testis; rate law Michaelis-Menten; recombinant; pH 7, 25 °C; concentration(NADH) 0.0001 M, Vmax 4.683e-05 katal g^-1, Km(5beta-Androstane-3,17-dione) 4e-06 M, Vmax/Km(5beta-Androstane-3,17-dione) 11.7 katal M^-1 g^-1
Mesocricetus auratus: 3alpha-hydroxysteroid dehydrogenase (A-specific) (EC 1.1.1.213). Source: Demonstration of 3 alpha(17 beta)-hydroxysteroid dehydrogenase distinct from 3 alpha-hydroxysteroid dehydrogenase in hamster liver (PMID 2317205).
  H+ + 5beta-Androstane-3,17-dione + NADH => NAD+ + 3alpha-Hydroxy-5beta-androstan-17-one; tissue liver; rate law Michaelis-Menten; pH 7.5, 25 °C; concentration(5beta-Androstane-3,17-dione) 1.3e-06 to 1.32e-05 M, kcat 0.1667 s^-1, Km(5beta-Androstane-3,17-dione) 6.6e-06 M, kcat/Km(5beta-Androstane-3,17-dione) 2.5e+04 M^-1 s^-1, concentration(NADH) 0.0002 M
Rattus norvegicus: 3alpha-hydroxysteroid dehydrogenase (A-specific) (EC 1.1.1.213), Akr1c9 (P23457). Source: Steroid-binding site residues dictate optimal substrate positioning in rat 3alpha-hydroxysteroid dehydrogenase (3alpha-HSD or AKR1C9) (PMID 12604226).
  3alpha-Hydroxy-5beta-androstan-17-one + NAD+ => 5beta-Androstane-3,17-dione + NADH; tissue liver; rate law Sequential ordered Bi Bi; recombinant; pH 7, 37 °C; Km(3alpha-Hydroxy-5beta-androstan-17-one) 7.4e-05 M, concentration(NAD+) 0.0023 M, kcat 2.567 s^-1, kcat/Km(3alpha-Hydroxy-5beta-androstan-17-one) 3.5e+04 M^-1 s^-1
  NAD+ + 3alpha-Hydroxy-5beta-androstan-17-one => 5beta-Androstane-3,17-dione + NADH; tissue liver; kcat 3.333 s^-1, concentration(NAD+) 0.0023 M, Km(3alpha-Hydroxy-5beta-androstan-17-one) 0.000276 M, kcat/Km(3alpha-Hydroxy-5beta-androstan-17-one) 1.2e+04 M^-1 s^-1
  3alpha-Hydroxy-5beta-androstan-17-one + NAD+ => NADH + 5beta-Androstane-3,17-dione; tissue liver; concentration(NAD+) 0.0023 M, kcat 2 s^-1, Km(3alpha-Hydroxy-5beta-androstan-17-one) 7e-05 M, kcat/Km(3alpha-Hydroxy-5beta-androstan-17-one) 2.867e+04 M^-1 s^-1
  NAD+ + 3alpha-Hydroxy-5beta-androstan-17-one => 5beta-Androstane-3,17-dione + NADH; tissue liver; Km(3alpha-Hydroxy-5beta-androstan-17-one) 0.000721 M, concentration(NAD+) 0.0023 M, kcat/Km(3alpha-Hydroxy-5beta-androstan-17-one) 50 M^-1 s^-1, kcat 0.04017 s^-1
  NAD+ + 3alpha-Hydroxy-5beta-androstan-17-one => NADH + 5beta-Androstane-3,17-dione; tissue liver; kcat 0.02467 s^-1, kcat/Km(3alpha-Hydroxy-5beta-androstan-17-one) 66.67 M^-1 s^-1, concentration(NAD+) 0.0023 M, Km(3alpha-Hydroxy-5beta-androstan-17-one) 0.000397 M
  NAD+ + 3alpha-Hydroxy-5beta-androstan-17-one => 5beta-Androstane-3,17-dione + NADH; tissue liver; kcat/Km(3alpha-Hydroxy-5beta-androstan-17-one) 66.67 M^-1 s^-1, Km(3alpha-Hydroxy-5beta-androstan-17-one) 0.000755 M, kcat 0.04833 s^-1, concentration(NAD+) 0.0023 M
  NAD+ + 3alpha-Hydroxy-5beta-androstan-17-one => NADH + 5beta-Androstane-3,17-dione; tissue liver; concentration(NAD+) 0.0023 M, Km(3alpha-Hydroxy-5beta-androstan-17-one) 3.75e-05 M, kcat/Km(3alpha-Hydroxy-5beta-androstan-17-one) 500 M^-1 s^-1
  3alpha-Hydroxy-5beta-androstan-17-one + NAD+ => 5beta-Androstane-3,17-dione + NADH; tissue liver; concentration(NAD+) 0.0023 M, kcat 0.1917 s^-1, Km(3alpha-Hydroxy-5beta-androstan-17-one) 0.000288 M, kcat/Km(3alpha-Hydroxy-5beta-androstan-17-one) 666.7 M^-1 s^-1
  NAD+ + 3alpha-Hydroxy-5beta-androstan-17-one => NADH + 5beta-Androstane-3,17-dione; tissue liver; kcat/Km(3alpha-Hydroxy-5beta-androstan-17-one) 1833 M^-1 s^-1, Km(3alpha-Hydroxy-5beta-androstan-17-one) 2.5e-05 M, concentration(NAD+) 0.0023 M
Rattus norvegicus: 3(or 17)beta-hydroxysteroid dehydrogenase (EC 1.1.1.51), Akr1c12 (Q2MHD9). Source: Molecular cloning of a novel type of rat cytoplasmic 17beta-hydroxysteroid dehydrogenase distinct from the type 5 isozyme (PMID 16788056).
  3alpha-Hydroxy-5beta-androstan-17-one + NAD+ => H+ + 5beta-Androstane-3,17-dione + NADH; tissue liver; rate law Michaelis-Menten; recombinant; pH 7.4, 25 °C; kcat/Km(3alpha-Hydroxy-5beta-androstan-17-one) 666.7 M^-1 s^-1, concentration(NADH) 0.0001 M, kcat 0.006 s^-1, Km(3alpha-Hydroxy-5beta-androstan-17-one) 9.2e-06 M